MNXR150085: 3-epi-6-deoxocathasterone,[reduced NADPH---hemoprotein reductase]:oxygen oxidoreductase (C-23-hydroxylating)

Reaction: [Reduced NADPH---hemoprotein reductase] + 3-epi-6-Deoxocathasterone + O2 = [Oxidized NADPH---hemoprotein reductase] + 6-Deoxotyphasterol + H2O
Not balanced or not checked.
EC numbers: 1.14.14.147 (22alpha-hydroxysteroid 23-monooxygenase)

The same reaction in each source database:
- KEGG R07792 (3-epi-6-deoxocathasterone,[reduced NADPH---hemoprotein reductase]:oxygen oxidoreductase (C-23-hydroxylating)): 3-epi-6-Deoxocathasterone + [Reduced NADPH---hemoprotein reductase] + Oxygen <=> 6-Deoxotyphasterol + [Oxidized NADPH---hemoprotein reductase] + H2O
